olig1 (ZFIN:ZDB-GENE-050107-2)
GO-CAM causal activity model. Organism: Danio rerio.

Annotated activities:
- olig1 has DNA-binding transcription factor activity [direct assay: PMID 18160645]
- olig1 acts causally upstream of or within oligodendrocyte development [genetic interaction: PMID 19253391]